A compound

## Properties
* Formula: C26H35NO11
* Exact mass: 537.2210
* Mol weight: 537.55

## Reactions
* Deacetylisoipecoside + S-Adenosyl-L-methionine <=> this compound + S-Adenosyl-L-homocysteine (R11681, EC 2.1.1.-)
* this compound + H2O <=> D-Glucose + 6-O-Methyl-N-deacetylisoipecoside aglycon (R11682, EC 3.2.1.220, 3.2.1.-)

## Pathways
* Isoquinoline alkaloid biosynthesis (map00950)
* Biosynthesis of secondary metabolites (map01110)

The compound described above: 6-O-Methyldeacetylisoipecoside
KEGG compound C21566
Also called: 6-O-Methyl-N-deacetylisoipecoside

## Cross-references
* PubChem: 340125641
